A KEGG ortholog group

Pathways
Ribosome (map03010)

Functional classification
KEGG Orthology (KO) > Brite Hierarchies > Protein families: genetic information processing > Ribosome
Ribosome > Ribosomal proteins > Mitochondria/ Chloroplast > Large subunit
Ribosome > Ribosomal proteins > Bacteria > Large subunit
Ribosome > Ribosomal proteins > Archaea > Large subunit
Ribosomal proteins [br01610.html] > Ribosomal proteins in prokaryotes and eukaryotes

The ortholog described above: large subunit ribosomal protein L15
KEGG ortholog K02876
Symbol: RP-L15, MRPL15, rplO

Genes in model organisms
Homo sapiens (human): MRPL15
Mus musculus (house mouse): Mrpl15
Drosophila melanogaster (fruit fly): mRpL15
Caenorhabditis elegans (nematode): mrpl-15
Saccharomyces cerevisiae (budding yeast): MRPL10
Arabidopsis thaliana (thale cress): RPL15, AT5G64670
Escherichia coli K-12 MG1655: rplO
Bacillus subtilis subsp. subtilis 168: rplO
Rattus norvegicus (rat): Mrpl15
Danio rerio (zebrafish): mrpl15
Schizosaccharomyces pombe (fission yeast): mrpl10
Oryza sativa japonica (Japanese rice): 4332089, 4345238
Mycobacterium tuberculosis H37Rv: rplO
Pseudomonas aeruginosa PAO1: rplO
Synechocystis sp. PCC 6803: rpl15

Cross-references
COG: COG0200
GO: 0005762 0022625

References
Arnold RJ and Reilly JP. Observation of Escherichia coli ribosomal proteins and their posttranslational modifications by mass spectrometry. Anal Biochem 269:105-12 (1999) doi:10.1006/abio.1998.3077
